Fgf1 (MGI:MGI:95515)
GO-CAM causal activity model. Organism: Mus musculus.

Annotated activities:
- Fgf1 has fibroblast growth factor receptor binding [GO_REF:0000008]
- Fgf1 acts causally upstream of or within fibroblast growth factor receptor signaling pathway [GO_REF:0000008]
- Fgf1 acts causally upstream of or within positive regulation of protein phosphorylation [PMID 15800000]
- Fgf1 acts causally upstream of or within lung development (results in development of lung) [PMID 15576401]
- Fgf1 acts causally upstream of or within positive regulation of transcription by RNA polymerase II (input Sdc1) [PMID 8898217]
- Fgf1 acts causally upstream of or within positive regulation of epithelial cell proliferation (occurs in lung) [PMID 17187775]
- Fgf1 acts causally upstream of or within positive regulation of cell population proliferation [GO_REF:0000008]
- Fgf1 acts causally upstream of or within organ induction [PMID 15576401]
Other statements:
- Fgf1 (located in extracellular matrix) [PMID 15381701]
- Fgf1 (located in extracellular region) [PMID 15576401]
- Fgf1 (located in extracellular region) [PMID 19233122]